Lipopolysaccharide Biosynthesis / Recycling in Pseudomonas aeruginosa PAO1
Subsystem of Published model iMO1056, a genome-scale metabolic model of Pseudomonas aeruginosa PAO1. It holds 7 reactions and 6 genes.
The model file names no subsystems; reactions are grouped by the subsystem or pathway that their identifiers have in BiGG, VMH, KEGG or MetaCyc, so a group may be only a fragment of its pathway.

reaction | equation | compartment | EC | gene rule | PMID
2-dehydro-3-deoxy-phosphooctonate aldolase | D-Arabinose 5-phosphate + H2O + Phosphoenolpyruvate => 3-Deoxy-D-manno-octulosonate 8-phosphate + Phosphate | cytosol | 2.5.1.55 | kdsA | -
3-deoxy-manno-octulosonate-8-phosphatase | H2O + 3-Deoxy-D-manno-octulosonate 8-phosphate => 3-Deoxy-D-manno-2-octulosonate + Phosphate | cytosol | 3.1.3.45 | PA4458 | -
sedoheptulose 7-phosphate isomerase | Sedoheptulose 7-phosphate <=> D-Glycero-D-manno-heptose 7-phosphate | cytosol | 5.3.1.28 | PA4425 | -
D-glycero-D-manno-heptose 7-phosphate kinase | ATP + D-Glycero-D-manno-heptose 7-phosphate => ADP + D-Glycero-D-manno-heptose 1,7-bisphosphate + H+ | cytosol | - | rfaE | -
D-glycero-D-manno-heptose 1,7-bisphosphate phosphatase | D-Glycero-D-manno-heptose 1,7-bisphosphate + H2O => D-Glycero-D-manno-heptose 1-phosphate + Phosphate | cytosol | - | PA0006 | -
D-glycero-D-manno-hepose 1-phosphate adenyltransferase | ATP + D-Glycero-D-manno-heptose 1-phosphate + H+ => ADP-D-glycero-D-manno-heptose + Diphosphate | cytosol | 2.7.7.70 | rfaE | -
ADP-D-glycero-D-manno-heptose epimerase | ADP-D-glycero-D-manno-heptose => ADP-L-glycero-D-manno-heptose | cytosol | 5.1.3.20 | rfaD or rfaD | -

Genes: rfaD, rfaE, PA0006, PA4458, kdsA, PA4425